NAMPT
Type: protein
Organism: Homo sapiens
Identifier: P43490
Protein name: Nicotinamide phosphoribosyltransferase

Curated causal relations that act on it:
AMPK (complex: PRKAB2, PRKAG1, PRKAA2, PRKAA1, PRKAG3, PRKAG2, PRKAB1) up-regulates the quantity of NAMPT (indirect).
  Evidence (PMID 18477450; Mus musculus): Activated AMPK was required to promote GR-induced transcription of the NAD+ biosynthetic enzyme Nampt

CLOCK/BMAL1 (complex: ARNTL, CLOCK) increases the expression of NAMPT by transcriptional regulation.
  Evidence (PMID 19299583; Mus musculus): Here we report that both the rate-limiting enzyme in mammalian nicotinamide adenine dinucleotide (NAD+) biosynthesis, nicotinamide phosphoribosyltransferase (NAMPT), and levels of NAD+ display circadian oscillations that are regulated by the core clock machinery in mice. Inhibition of NAMPT promotes oscillation of the clock gene Per2 by releasing CLOCK:BMAL1 from suppression by SIRT1. In turn, the circadian transcription factor CLOCK binds to and up-regulates Nampt, thus completing a feedback loop involving NAMPT/NAD+ and SIRT1/CLOCK:BMAL1. Transduction of Clock/Bmal1 into mouse embryonic fibroblasts appeared to up-regulate Nampt expression ∼1.6-fold (Fig. 3E).

PRKAA1 (5'-AMP-activated protein kinase catalytic subunit alpha-1) up-regulates the quantity of NAMPT by transcriptional regulation (indirect).
  Evidence (PMID 18477450; Mus musculus): Activated AMPK was required to promote GR-induced transcription of the NAD+ biosynthetic enzyme Nampt